# fructose-1,6-bisphosphate aldolase Fructose-1,6-bisphosphate triosephosphate-lyase (fda, PA0555); also called cfxB; cbbA; fbaA

Organism: Pseudomonas aeruginosa PAO1
Location: Cytoplasmic
General function: carbohydrate metabolic process, glycolytic process
Specific function: zinc ion binding, aldehyde-lyase activity, catalytic activity, fructose-bisphosphate aldolase activity

## Reactions
fructose 1,6-bisphosphate <=> glycerone phosphate + D-glyceraldehyde 3-phosphate

## Gene Ontology
Function: zinc ion binding; aldehyde-lyase activity; catalytic activity; fructose-bisphosphate aldolase activity
Process: carbohydrate metabolic process; glycolytic process